Candidate Homo sapiens genes, from OCR of the figure and alias matching: TLR2, MYD88, TRAF6

Caption: A model of MC in the suppression of PGN or P. acnes-induced inflammatory responses. MC exerts anti-inflammatory effects in acne lesions by downregulating TLR2/NF-κB signaling pathways.
Paper: Micro-Current Stimulation Suppresses Inflammatory Responses in Peptidoglycan-Treated Raw 264.7 Macrophages and Propionibacterium acnes-Induced Skin Inflammation via TLR2/NF-κB Signaling Pathway. Hana Lee, et al. Int J Mol Sci. 2022 Mar;23(5):2508. PMC8910224, F4
Pathway figure: Micro-Current Stimulation Suppresses Inflammatory Responses in Peptidoglycan-Treated Raw 264.7 Macrophages and Propionibacterium acnes-Induced Skin Inflammation via TLR2/NFKB Signaling Pathway
